Relations of Homo sapiens DCTD in Recon X, through Pathway Commons
These relations were computed from reaction records, so a cited paper may support only one of the underlying steps.

DCTD catalyses a step that follows the step catalysed by ADA [PMID 7642519, 7685356, 12381379, 15016824]; AK1 [PMID 213049, 1657002, 7642519, 7685356, 8399394, 9342341 and 2 more]; AK2 [PMID 213049, 1657002, 7642519, 7685356, 8399394, 9342341 and 2 more]; AK5 [PMID 213049, 1657002, 7642519, 7685356, 8399394, 9342341 and 3 more]; AK7 [PMID 213049, 1657002, 7642519, 7685356, 8399394, 9342341 and 2 more]; AKR1A1 [PMID 7642519, 7685356, 12009299, 12669231]; AKR1B1 [PMID 7642519, 7685356, 12009299, 12669231]; ALDH1A3 [PMID 5498429, 7642519, 7685356]; ALDH3A1 [PMID 5498429, 7642519, 7685356]; ALDH3B1 [PMID 5498429, 7642519, 7685356]; ALDH3B2 [PMID 5498429, 7642519, 7685356]; AMPD1 [PMID 1400401, 2345176, 7642519, 7685356]; AMPD2 [PMID 1400401, 2345176, 7642519, 7685356]; AMPD3 [PMID 1400401, 2345176, 7642519, 7685356]; AOC1 [PMID 2051998, 3111885, 7642519, 7685356, 8920635, 9119395 and 9 more]; AOC2 [PMID 4156831, 7642519, 7685356, 8255365, 8920635, 9653080 and 7 more]; AOC3 [PMID 2051998, 3111885, 4156831, 7040832, 7642519, 7685356 and 18 more]; CDA [PMID 7642519, 7685356, 7923172, 8001985, 8422236, 14744791 and 1 more]; CMPK1 [PMID 7642519, 7685356, 10462544, 11912132]; CTH [PMID 6461656, 7642519, 7685356, 10727430, 15189131]; DTYMK [PMID 7642519, 7685356]; FTCD [PMID 7642519, 7685356, 14697341]; GDA [PMID 7642519, 7685356, 10075721]; GMPR [PMID 7642519, 7685356, 8188226, 12009299]; GMPR2 [PMID 7642519, 7685356, 8188226, 12009299].
DCTD catalyses a step that follows the step catalysed by GNPDA1 [PMID 7642519, 7685356, 9714720]; GNPDA2 [PMID 7642519, 7685356, 9714720]; HAL [PMID 7642519, 7685356, 8530107]; HIBCH [PMID 3888072, 7642519, 7685356]; HMBS [PMID 2875434, 7642519, 7685356]; IDH1 [PMID 319948, 894284, 3003502, 4436326, 5114531, 7642519 and 1 more]; IDH2 [PMID 319948, 894284, 3003502, 4436326, 5114531, 7642519 and 1 more]; MAOA [PMID 4156831, 7642519, 7685356, 8255365, 8920635, 9653080 and 7 more]; MAOB [PMID 4156831, 7642519, 7685356, 8255365, 8920635, 9653080 and 7 more]; PNPO [PMID 6380540, 7642519, 7685356]; RHBG [PMID 1417776, 7642519, 7685356, 8595899, 10444453, 11024028 and 3 more]; SDS [PMID 7642519, 7685356, 12361482]; SLC12A1 [PMID 7629105, 7642519, 7685356, 8640224, 10617769, 12657561 and 1 more]; SLC12A4 [PMID 7642519, 7685356, 8663127, 10187864, 10347194, 10600773 and 2 more]; SLC12A6 [PMID 7642519, 7685356, 8663127, 10187864, 10347194, 10600773 and 2 more]; SLC12A7 [PMID 7642519, 7685356, 8663127, 10187864, 10347194, 10600773 and 2 more]; SLC24A2 [PMID 7642519, 7685356, 9478004, 10484410, 10662833, 11294880 and 2 more]; SLC9A1 [PMID 2536298, 2581505, 7631746, 7642519, 7685356, 8199403 and 3 more]; SLC9A2 [PMID 2536298, 2581505, 7631746, 7642519, 7685356, 8199403 and 3 more]; SLC9A3 [PMID 2536298, 2581505, 7631746, 7642519, 7685356, 8199403 and 3 more]; TK1 [PMID 7642519, 7685356, 9342341, 12535661]; TK2 [PMID 7642519, 7685356, 9342341, 12535661].
DCTD catalyses a step that precedes the step catalysed by AK5 [PMID 7642519, 7685356, 10215863]; AKR1A1 [PMID 7642519, 7685356, 12009299, 12669231]; AKR1B1 [PMID 7642519, 7685356, 12009299, 12669231]; CMPK1 [PMID 7642519, 7685356, 10462544, 11912132]; CTPS1 [PMID 7642519, 7685356]; GLUL [PMID 7642519, 7685356, 8448179, 8551033, 9359847, 16267323 and 1 more]; HIBCH [PMID 3888072, 7642519, 7685356]; LGSN [PMID 7642519, 7685356]; NT5C [PMID 7642519, 7685356, 10899995, 11133996]; PNPO [PMID 6380540, 7642519, 7685356]; RHBG [PMID 1417776, 7642519, 7685356, 8595899, 10444453, 11024028 and 3 more]; SLC12A1 [PMID 7629105, 7642519, 7685356, 8640224, 10617769, 12657561 and 1 more]; SLC12A4 [PMID 7642519, 7685356, 8663127, 10187864, 10347194, 10600773 and 2 more]; SLC12A6 [PMID 7642519, 7685356, 8663127, 10187864, 10347194, 10600773 and 2 more]; SLC12A7 [PMID 7642519, 7685356, 8663127, 10187864, 10347194, 10600773 and 2 more]; SLC24A2 [PMID 7642519, 7685356, 9478004, 10484410, 10662833, 11294880 and 2 more]; SLC9A1 [PMID 2536298, 2581505, 7631746, 7642519, 7685356, 8199403 and 3 more]; SLC9A2 [PMID 2536298, 2581505, 7631746, 7642519, 7685356, 8199403 and 3 more]; SLC9A3 [PMID 2536298, 2581505, 7631746, 7642519, 7685356, 8199403 and 3 more]; TYMS [PMID 2243092, 2656695, 7642519, 7685356, 8448179, 11278511 and 1 more].
DCTD controls consumption of 2'-deoxycytosine 5'-monophosphate(2-) [PMID 7642519, 7685356, 8448179]; ammonium [PMID 7642519, 7685356]; dUMP(2-) [PMID 7642519, 7685356].
DCTD controls production of 2'-deoxycytosine 5'-monophosphate(2-) [PMID 7642519, 7685356]; ammonium [PMID 7642519, 7685356, 8448179]; dUMP(2-) [PMID 7642519, 7685356, 8448179].